Different folding patterns of the octaketide chain
Chrysophanol: A Natural Anthraquinone with Multifaceted Biotherapeutic Potential. Prateeksha, et al. Biomolecules. 2019 Feb;9(2):68. PMC6406798, F1

Different folding patterns of the octaketide chain. The bold lines indicate the carbon of the malonyl unit and bold point indicates the carbon of the acetyl unit. The curved arrow represents the aldol-type cyclization of reactions. Numbers 2 and 4, on the first ring of chrysophanol structure highlight the first carbon in the biosynthetic pathway.

Candidate Mus musculus genes, from OCR of the figure and alias matching: Hc, C3, C2, oh
